MNXR173668: R09192

Reaction: 5a,11a-dehydrooxytetracycline (MNXM10345) + H(+) (MNXM1) + NADPH (MNXM738702) = NADP(+) (MNXM5) + oxytetracycline (MNXM741185)
Mass and charge balanced.

The same reaction in each source database:
- ModelSEED rxn16054 (R09192): NADPH + H+ + 5a,11a-Dehydrooxytetracycline = NADP + Oxytetracycline
